MNXR131232: 4-hydroxyacetophenone monooxygenase

Reaction: 4-Fluoroacetophenone + O2 + NADPH = 4-Fluorophenyl acetate + NADP(+) + H2O
Not balanced or not checked.
Compounds:
- 4-Fluoroacetophenone (MNXM166361; sabiorkM:27582), C9H9FO2, charge 0, SMILES COC1=C(F)C=CC(C(C)=O)=C1
- O2 (MNXM735438; chebi:15379), O2, charge 0, SMILES O=O
- NADPH (MNXM738702; chebi:57783), C21H26N7O17P3, charge -4, SMILES NC(=O)C1=CN([C@@H]2O[C@H](COP(=O)([O-])OP(=O)([O-])OC[C@H]3O[C@@H](N4C=NC5=C4N=CN=C5N)[C@H](OP(=O)([O-])[O-])[C@@H]3O)[C@@H](O)[C@H]2O)C=CC1
- 4-Fluorophenyl acetate (MNXM166365; sabiorkM:27581), C8H7FO2, charge 0, SMILES CC(=O)OC1=CC=C(F)C=C1
- NADP(+) (MNXM5; chebi:58349), C21H25N7O17P3, charge -3, SMILES NC(=O)C1=CC=C[N+]([C@@H]2O[C@H](COP(=O)([O-])OP(=O)([O-])OC[C@H]3O[C@@H](N4C=NC5=C4N=CN=C5N)[C@H](OP(=O)([O-])[O-])[C@@H]3O)[C@@H](O)[C@H]2O)=C1
- H2O (WATER; mnx:WATER), H2O, charge 0, SMILES [H]O[H]
EC numbers: 1.14.13.84 (4-hydroxyacetophenone monooxygenase)

The same reaction in each source database:
- SABIO-RK 12328: H+ + NADPH + O2 + 4-Fluoroacetophenone = H2O + NADP+ + 4-Fluorophenyl acetate
